Possible Homo sapiens genes, matched automatically to the figure's text: STS, PYCARD, NLRP3, IL18, IL1A, IL1B

Caption: The graphical abstract of the mechanism by which VT exhibits antiseizure and neuroprotective effects though inhibiting P2X7R/NLRP3 signaling pathway in KA-induced mouse model of status epilepticus
Paper: Vitexin Alleviates Kainic Acid-Induced Seizure Through Inhibiting P2X7R/NLRP3 Signaling Pathway. Ru Chen, et al. Inflammation. 2025 Jun 30;48(6). PMC12722498, F8
Pathway figure: Vitexin Alleviates Kainic Acid-Induced Seizure Through Inhibiting P2X7R/NLRP3 Signaling Pathway
